CHEMERIN signalling
Organism: Mus musculus
Source: CellChatDB v2

Ligand -> receptor pairs (+ joins subunits):
1. Rarres2 -> Cmklr2 (secreted signaling; PMID 24671882)
2. Rarres2 -> Cmklr1 (secreted signaling; PMID 24671882)

Ligand-side genes: Rarres2 (Retinoic acid receptor responder protein 2)
Receptor genes: Cmklr1 (Chemerin-like receptor 1); Cmklr2 (Chemerin-like receptor 2)